MNXR95442: Acetoacetate decarboxylation (irreversible), mitochondrial

Reaction: CO2 + acetone = H(+) + acetoacetate
Mass and charge balanced.
EC numbers: 4.1.1.4 (acetoacetate decarboxylase)

The same reaction in each source database:
- BiGG ADCi: CO2 CO2 + Acetone = Acetoacetate + H+
- BiGG ADCim (Acetoacetate decarboxylation (irreversible), mitochondrial): CO2 CO2 + Acetone = H+ + Acetoacetate
- KEGG R01366 (acetoacetate carboxy-lyase (acetone-forming)): Acetoacetate <=> Acetone + CO2
- MetaCyc ACETOACETATE-DECARBOXYLASE-RXN: acetoacetate + H+ => acetone + CO2
- Rhea 19729: acetoacetate + H(+) = acetone + CO2
- SABIO-RK 1568: Acetoacetate = CO2 + Acetone
- ModelSEED rxn00995 (Acetoacetate carboxy-lyase (acetone-forming); Acetoacetate carboxy-lyase; R01366; acetoacetate carboxy-lyase; acetoacetate carboxy-lyase (acetone-forming); acetoacetate decarboxylase; acetoacetic acid decarboxylase): H+ + Acetoacetate = CO2 + Acetone
- VMH ADCi: h + Acetoacetate => Carbon dioxide + acetone
- VMH ADCim: h + Acetoacetate => Carbon dioxide + acetone
